Organism: Homo sapiens

Regulation collected from pathway and interaction resources:
JAK1 (Tyrosine-protein kinase JAK1) activates [this gene product] [BioGRID, CancerCellMap, Cui2007, HINT, HPRD, HPRD-phos, InnateDB, IntAct, KEGG, KEGG-MEDICUS, Kinexus, Li2012, Macrophage, NetPath, PhosphoPoint, PhosphoSite, REACH, RLIMS-P, Reactome, SIGNOR, SPIKE, Sparser, Wang, dbPTM, iPTMnet, phosphoELM; PMID 32953130, 34228987, 35317858, 15284024, 14978237, 15978943, 32123171, 34521819, 34950606, 10918587, 10982844, 11294897, 11839738, 12637327, 12817007, 15322115, 7543024, 7657660, 7690989, 11722592, 10748192, 11152457, 11438544, 7592750, 9355737, 7532278, 11823427, 18989459, 19787091, 20006573, 20035788, 20087684, 21429244, 23257612, 25172371, 25386349, 30373602, 31876380, 7504784, 21576360, 9020188, 14963018, 10022928, 10851062, 11306517, 11418623, 11972023, 12040185, 12093291, 12244150, 12517932, 12759422, 14565860, 14764663, 15261459, 18389480, 18508557, 18941194, 18988627, 19535621, 20169197, 22306691, 23124025, 23331499, 24058793, 24243840, 25297818, 27774606, 29145629, 7510216, 7796299, 8156998, 8232552, 8631301, 8662591, 8662795, 8756628, 9535918, 19088846, 19534553]
IFNG (Interferon gamma) activates [this gene product] [BEL-Large-Corpus, NCI-PID, REACH, RLIMS-P, Sparser, Wang; PMID 10645003, 10707961, 11897494, 11960596, 11972023, 12725866, 14517275, 14978237, 15051500, 17947699, 17986321, 17997851, 18566411, 18950705, 19041714, 19846878, 20087684, 20171739, 21429244, 22162832, 22178447, 22425562, 22823229, 23013371, 23285134, 23352233, 23562842, 23657944, 23840250, 24366643, 24443556, 24608040, 24777831, 25753288, 25950470, 26113305, 26467650, 26677135, 26901336, 26934444, 27378243, 27570112, 28143527, 28430601, 28445952, 29662014, 29751820, 29796172, 29925830, 31201357, 31202985, 31495563, 31678681, 31717492, 31861612, 32290500, 33644712, 33731692, 9454765, 9649436]
EGFR (Epidermal growth factor receptor) activates [this gene product] [ACSN, CancerCellMap, Cui2007, HINT, HPRD, HPRD-phos, InnateDB, IntAct, Li2012, Lit-BM-17, NetPath, PhosphoPoint, PhosphoSite, REACH, RLIMS-P, SIGNOR, SPIKE, Sparser, Wang, iPTMnet, phosphoELM; PMID 11447289, 11997436, 12040186, 14585353, 15173823, 15199124, 15567848, 16488589, 17496910, 19568798, 19615955, 6321473, 12070153, 7657660, 15284024, 24658140, 25402006, 10918587, 11294897, 11839738, 12637327, 12817007, 15322115, 7543024, 7690989, 31980649, 10748192, 10982844, 11152457, 11438544, 7592750, 9355737, 10358079, 23956138, 24797263, 14967450, 22693070]
JAK2 (Tyrosine-protein kinase JAK2) activates [this gene product] [CA1, CancerCellMap, Cui2007, HINT, HPRD, HPRD-phos, InnateDB, KEGG, KEGG-MEDICUS, Macrophage, NetPath, PhosphoPoint, PhosphoSite, REACH, RLIMS-P, SIGNOR, SignaLink3, Sparser, Wang, iPTMnet, phosphoELM; PMID 7504784, 7504785, 15284024, 14978237, 24255956, 10918587, 11152457, 11294897, 11839738, 12637327, 12817007, 15322115, 7543024, 7657660, 7690989, 10748192, 10982844, 11438544, 7592750, 9355737, 7615558, 19508864, 19787091, 21207025, 25535282, 25950470, 30373602, 31506076, 33731692, 21576360, 7888666, 14984365, 18988627, 19834108, 20353823, 21071413, 23331499]
KIT (Mast/stem cell growth factor receptor Kit) activates [this gene product] [ACSN, CancerCellMap, Cui2007, HINT, HPRD, HPRD-phos, InnateDB, LMPID, Lit-BM-17, NetPath, PhosphoPoint, PhosphoSite, SIGNOR, SPIKE, Wang, iPTMnet, phosphoELM; PMID 11447289, 11997436, 12040186, 14585353, 15173823, 15199124, 15567848, 16488589, 17496910, 19568798, 19615955, 6321473, 10358045, 9355737, 10748192, 10918587, 10982844, 11152457, 11294897, 11438544, 11839738, 12637327, 12817007, 15322115, 7543024, 7592750, 7657660, 7690989, 23416972, 25241761, 21135090]
TYK2 (Non-receptor tyrosine-protein kinase TYK2) activates [this gene product] [Cui2007, HPRD, HPRD-phos, Kinexus, PhosphoPoint, PhosphoSite, REACH, Reactome, SIGNOR, SPIKE, Sparser, Wang, iPTMnet, phosphoELM; PMID 10918587, 11294897, 11839738, 12637327, 12817007, 15322115, 7543024, 7657660, 7690989, 10748192, 10982844, 11152457, 11438544, 7592750, 9355737, 23257612, 25172371, 31876380, 32694928, 10435617, 14565860, 14764663, 15261459, 18389480, 18988627, 23124025, 23331499, 24243840, 29145629, 8232552, 8780896]
FGFR3 (Fibroblast growth factor receptor 3) activates [this gene product] [ACSN, HPRD, HPRD-phos, PhosphoPoint, PhosphoSite, REACH, RLIMS-P, SIGNOR, Wang, iPTMnet, phosphoELM; PMID 11447289, 11997436, 12040186, 14585353, 15173823, 15199124, 15567848, 16488589, 17496910, 19568798, 19615955, 6321473, 10918587, 11294897, 11839738, 12637327, 12817007, 15322115, 7543024, 7657660, 7690989, 10748192, 10982844, 11152457, 11438544, 7592750, 9355737, 19088846, 29030113]
FGFR4 (Fibroblast growth factor receptor 4) activates [this gene product] [ACSN, HPRD, HPRD-phos, PhosphoPoint, PhosphoSite, SIGNOR, Wang, iPTMnet, phosphoELM; PMID 11447289, 11997436, 12040186, 14585353, 15173823, 15199124, 15567848, 16488589, 17496910, 19568798, 19615955, 6321473, 10918587, 11294897, 11839738, 12637327, 12817007, 15322115, 7543024, 7657660, 7690989, 10748192, 10982844, 11152457, 11438544, 7592750, 9355737]
IFNGR1 (Interferon gamma receptor 1) activates [this gene product] [HINT, HPRD, InnateDB, IntAct, KEGG, Lit-BM-17, Macrophage, Sparser, Wang; PMID 15780933, 8156998, 8662591, 8910398, 15494521, 7514165, 10848598, 8605876, 7615558, 20171739, 22162832, 23285134, 23352233, 24366643, 24443556, 24608040, 24777831, 26113305, 26934444, 27378243, 28143527, 28445952]
PRKCD (Protein kinase C delta type) activates [this gene product] [BEL-Large-Corpus, HINT, HPRD, HPRD-phos, InnateDB, Macrophage, NCI-PID, PhosphoPoint, PhosphoSite, REACH, Reactome, SIGNOR, Sparser, Wang, iPTMnet, phosphoELM; PMID 11839738, 12817007, 15322115, 11972023, 12637327, 14963018, 18452278, 18669648, 18691976, 20058876, 20068231, 7543024, 7690989, 9355737, 12807916, 95354205, 14550502, 17502367, 18035482, 20159032, 23562842, 24838400]
SRC (Proto-oncogene tyrosine-protein kinase Src) activates [this gene product] [BioGRID, CancerCellMap, Cui2007, HPRD, InnateDB, Li2012, NetPath, PhosphoPoint, PhosphoSite, SIGNOR, SPIKE, Wang, iPTMnet, phosphoELM; PMID 9344858, 10358079, 14978237, 10748192, 10918587, 10982844, 11152457, 11294897, 11438544, 11839738, 12637327, 12817007, 15322115, 7543024, 7592750, 7657660, 7690989, 9355737, 16189514]
[this gene product] ([this gene product]) activates [this gene product] [BioGRID, DIP, HINT, HPRD, InnateDB, IntAct, Lit-BM-17, NetPath, SIGNOR, SPIKE; PMID 21914072, 9630226, 18591661, 12923054, 15284440, 15780933, 16007122, 17374731, 8605877, 14704793, 8621447, 10602027, 12070153, 8662591, 8710878, 9535918, 9794795, 19041276]
STAT2 (Signal transducer and activator of transcription 2) activates [this gene product] [BioGRID, HINT, HPRD, InnateDB, IntAct, KEGG, Lit-BM-17, Macrophage, REACH, SIGNOR, Wang; PMID 10490982, 12048190, 14722125, 15467722, 15825084, 15978943, 17374731, 17923090, 26966684, 33961781, 8605877, 10446176, 8621447, 21178011, 21268015, 24065129, 9724754, 1502203]
STAT3 (Signal transducer and activator of transcription 3) activates [this gene product] [CancerCellMap, Cui2007, HINT, HPRD, InnateDB, IntAct, Lit-BM-17, NetPath, REACH, Reactome, SPIKE, Wang; PMID 12070153, 15284024, 16007122, 26966684, 31462771, 33961781, 8662591, 25241761, 11594781, 11722592, 25609649, 8710878, 9535918, 9794795, 23268184, 28542650, 16189514]
PIAS1 (E3 SUMO-protein ligase PIAS1) activates (majority of sources) or inhibits [this gene product] [Cui2007, HINT, HPRD, InnateDB, Lit-BM-17, MPPI, Reactome, SIGNOR, SPIKE, Wang; PMID 10805787, 12171910, 19136629, 9724754, 12855578, 11257227, 17371985, 18566411, 25241761, 14699505, 23663276, 11709556, 18031232, 18988627, 23331499, 29145629]
IFNB1 (Interferon beta) activates [this gene product] [REACH, Sparser, Wang; PMID 12068083, 17488182, 19174562, 22194884, 22816309, 23352233, 23933255, 24166946, 25885435, 25892232, 26353965, 30791439, 32244308, 32351706, 34248923]
LCK (Tyrosine-protein kinase Lck) activates [this gene product] [HPRD, HPRD-phos, PhosphoPoint, PhosphoSite, Wang, iPTMnet, phosphoELM; PMID 10918587, 11294897, 11839738, 12637327, 12817007, 15322115, 7543024, 7657660, 7690989, 10748192, 10982844, 11152457, 11438544, 7592750, 9355737]
CAMK2G (Calcium/calmodulin-dependent protein kinase type II subunit gamma) activates [this gene product] [HPRD, HPRD-phos, PhosphoPoint, PhosphoSite, SIGNOR, Wang, iPTMnet, phosphoELM; PMID 11839738, 11972023, 12637327, 14963018, 15322115, 18452278, 18669648, 18691976, 20058876, 20068231, 7543024, 7690989, 9355737, 95354205]
CDK8 (Cyclin-dependent kinase 8) activates [this gene product] [PhosphoSite, REACH, RLIMS-P, SIGNOR, Sparser, iPTMnet; PMID 23352233, 24069555, 24088064, 24139904, 26182352, 28139375, 28448849, 28805801, 29239838, 31248103, 31495563, 31552016, 31717492, 34155388]
ERBB2 (Receptor tyrosine-protein kinase erbB-2) acts on [this gene product] [ACSN, DOMINO, Lit-BM-17, PhosphoPoint, SPIKE; PMID 11447289, 11997436, 12040186, 14585353, 15173823, 15199124, 15567848, 16488589, 17496910, 19568798, 19615955, 6321473, 16273093, 25241761]
PDGFRB (Platelet-derived growth factor receptor beta) activates [this gene product] [ACSN, HPRD, PhosphoPoint, Wang; PMID 11447289, 11997436, 12040186, 14585353, 15173823, 15199124, 15567848, 16488589, 17496910, 19568798, 19615955, 6321473, 8549654, 9484840]
RPS6KA5 (Ribosomal protein S6 kinase alpha-5) acts on [this gene product] [HPRD, HPRD-phos, PhosphoPoint, PhosphoSite, REACH, iPTMnet, phosphoELM; PMID 11839738, 11972023, 12637327, 14963018, 15322115, 18452278, 18669648, 18691976, 20058876, 20068231, 7543024, 7690989, 9355737, 95354205]
FLT1 (Vascular endothelial growth factor receptor 1) acts on [this gene product] [ACSN, HPRD, InnateDB, PhosphoPoint; PMID 11447289, 11997436, 12040186, 14585353, 15173823, 15199124, 15567848, 16488589, 17496910, 19568798, 19615955, 6321473, 15703780]
PDGFRA (Platelet-derived growth factor receptor alpha) activates [this gene product] [ACSN, Cui2007, HPRD, PhosphoPoint, Wang; PMID 11447289, 11997436, 12040186, 14585353, 15173823, 15199124, 15567848, 16488589, 17496910, 19568798, 19615955, 6321473, 9484840]
EPHB2 (Ephrin type-B receptor 2) activates [this gene product] [ACSN, KEGG; PMID 11447289, 11997436, 12040186, 14585353, 15173823, 15199124, 15567848, 16488589, 17496910, 19568798, 19615955, 6321473]
FGFR1 (Fibroblast growth factor receptor 1) activates [this gene product] [ACSN, Wang; PMID 11447289, 11997436, 12040186, 14585353, 15173823, 15199124, 15567848, 16488589, 17496910, 19568798, 19615955, 6321473]
FGFR2 (Fibroblast growth factor receptor 2) activates [this gene product] [ACSN, Wang; PMID 11447289, 11997436, 12040186, 14585353, 15173823, 15199124, 15567848, 16488589, 17496910, 19568798, 19615955, 6321473]
MAPK14 (Mitogen-activated protein kinase 14) activates [this gene product] [CA1, Cui2007, HPRD, NCI-PID, PhosphoPoint, PhosphoSite, RLIMS-P, SIGNOR, SignaLink3, Wang, dbPTM, iPTMnet, phosphoELM; PMID 10201984, 11226159, 17502367, 25950470, 23331499, 15322115, 17897103, 18669648, 18691976, 19690332, 7543024]
MAPK3 (Mitogen-activated protein kinase 3) acts on [this gene product] [HPRD, PhosphoSite, REACH, Sparser, iPTMnet, phosphoELM; PMID 10792030, 16799645, 28422713, 31988137, 33727660, 33747209, 33811809, 34626802, 9153303, 10645003, 14963018]
CREBBP (Histone lysine acetyltransferase CREBBP) acts on [this gene product] [BioGRID, CA1, Cui2007, HINT, HPRD, InnateDB, Wang, iPTMnet; PMID 15894584, 8986769, 8848048, 9037008, 9773981, 15695802, 16481475, 25451029, 10848577]
CYLD (Ubiquitin carboxyl-terminal hydrolase CYLD) inhibits [this gene product] [NCI-PID, Wang; PMID 10848577, 12917689, 12917690, 12917691, 16543241, 16603398, 8565075, 8612133, 9915703]
PTPN2 (Tyrosine-protein phosphatase non-receptor type 2) inhibits (majority of sources) or activates [this gene product] [BioGRID, DEPOD, HPRD, InnateDB, Macrophage, NCI-PID, Reactome, SIGNOR, SPIKE, SignaLink3, Wang; PMID 19171783, 12138178, 12171910, 12923054, 14600148, 16431927, 15780598, 19737086, 23331499]
PTPN11 (Tyrosine-protein phosphatase non-receptor type 11) activates (majority of sources) or inhibits [this gene product] [DEPOD, HINT, HPRD, HPRD-phos, InnateDB, Reactome, SIGNOR, SignaLink3, Wang; PMID 12270932, 18832710, 27229929, 10022928, 8524272, 18508557, 18988627, 23331499]
IKBKE (Inhibitor of nuclear factor kappa-B kinase subunit epsilon) activates [this gene product] [KEGG, REACH, SIGNOR, Sparser, iPTMnet; PMID 17502367, 22520844, 24058806, 24065129, 24416652, 29186193, 30791439]
EIF2AK2 (Interferon-induced, double-stranded RNA-activated protein kinase) activates (majority of sources) or inhibits [this gene product] [BioGRID, HINT, HPRD, PhosphoPoint, REACH, RLIMS-P, SPIKE, SignaLink3, Sparser, Wang, iPTMnet; PMID 11278865, 12954221, 9135145, 16516295, 23597922, 10637230]
TNF (Tumor necrosis factor) acts on [this gene product] [REACH, Sparser, Wang; PMID 14516727, 19393330, 20173389, 28676732, 31717492, 31900460]
JAK3 (Tyrosine-protein kinase JAK3) activates [this gene product] [HPRD, KEGG-MEDICUS, PhosphoSite, TCRcuration, Wang, iPTMnet, phosphoELM; PMID 11406370, 12495636, 23109003, 23331499, 9535918]
TP53 (Cellular tumor antigen p53) acts on [this gene product] [HINT, InnateDB, REACH, SPIKE; PMID 14602726, 17346710, 15217838, 17992189, 31506076]
ABL1 (Tyrosine-protein kinase ABL1) activates [this gene product] [REACH, SIGNOR, SPIKE; PMID 33644712, 17992189, 20841568, 8940193]
EGF (Pro-epidermal growth factor) activates [this gene product] [BEL-Large-Corpus, REACH, Sparser, Wang; PMID 19168569, 22162832, 28542650, 31717492]
MTOR (Serine/threonine-protein kinase mTOR) acts on [this gene product] [InnateDB, Lit-BM-17, REACH, Sparser; PMID 12807916, 19553685, 25241761, 27966526]
PTK2 (Focal adhesion kinase 1) activates [this gene product] [HINT, HPRD, Lit-BM-17, PhosphoPoint, SPIKE, Wang; PMID 11278462, 20576130, 25241761, 16189514]
IFNAR2 (Interferon alpha/beta receptor 2) activates [this gene product] [HINT, HPRD, InnateDB, Wang; PMID 11301323, 32123171, 9121453]
NMI (N-myc-interactor) activates [this gene product] [HPRD, SPIKE; PMID 9989503, 16189514, 17085014]
OSM (Oncostatin-M) activates [this gene product] [REACH, Sparser, Wang; PMID 25986861, 28560754, 32864202]
PARP9 (Protein mono-ADP-ribosyltransferase PARP9) acts on [this gene product] [BioGRID, REACH, Sparser; PMID 23487038, 24886089, 26654227]
AKT1 (RAC-alpha serine/threonine-protein kinase) acts on [this gene product] [CancerCellMap, HPRD, NetPath, PhosphoPoint; PMID 15284024, 17660512]
BMX (Cytoplasmic tyrosine-protein kinase BMX) acts on [this gene product] [HPRD, PhosphoPoint, SPIKE; PMID 9373245, 16189514]
ETS1 (Protein C-ets-1) activates [this gene product] [SPIKE; PMID 15996661, 19935876]
IL13 (Interleukin-13) activates [this gene product] [REACH, Sparser, Wang; PMID 20861348, 30291166]
IL27RA (Interleukin-27 receptor subunit alpha) activates [this gene product] [HPRD, KEGG, SPIKE, Wang; PMID 12734330, 16189514]
IL2RB (Interleukin-2 receptor subunit beta) activates [this gene product] [HPRD, NetPath, SPIKE, Wang; PMID 10602027, 16189514]
IL2RG (Cytokine receptor common subunit gamma) activates [this gene product] [HPRD, SPIKE, Wang; PMID 11418623, 16189514]
KDR (Vascular endothelial growth factor receptor 2) acts on [this gene product] [HPRD, InnateDB, PhosphoPoint; PMID 10961983, 15703780]
LIF (Leukemia inhibitory factor) activates [this gene product] [REACH, Wang; PMID 23122949, 28430601]
MAPK1 (Mitogen-activated protein kinase 1) activates [this gene product] [InnateDB, KEGG, RLIMS-P, iPTMnet; PMID 7569900, 18378670]
MAPK8 (Mitogen-activated protein kinase 8) activates [this gene product] [REACH, SIGNOR, SPIKE, iPTMnet; PMID 14963018, 24913968]
PIAS2 (E3 SUMO-protein ligase PIAS2) inhibits [this gene product] [InnateDB, REACH, Wang; PMID 12764129, 28471454]
PIAS4 (E3 SUMO-protein ligase PIAS4) inhibits (majority of sources) or activates [this gene product] [SIGNOR, SPIKE, SignaLink3, Wang; PMID 11248056, 23331499]
PRMT1 (Protein arginine N-methyltransferase 1) inhibits [this gene product] [HPRD, HPRD-phos, Wang; PMID 11257227, 12171910]
RAC1 (Ras-related C3 botulinum toxin substrate 1) acts on [this gene product] [HPRD, REACH; PMID 15494521, 28139375]
RET (Proto-oncogene tyrosine-protein kinase receptor Ret) activates [this gene product] [Li2012, REACH, SIGNOR; PMID 15297606, 27994058]
SGK1 (Serine/threonine-protein kinase Sgk1) activates [this gene product] [REACH, SIGNOR; PMID 19609277, 30382187]
ANO9 (Anoctamin-9) activates [this gene product] [SPIKE; PMID 17992189]
ATR (Serine/threonine-protein kinase ATR) acts on [this gene product] [SPIKE; PMID 17478428]
CAMK2B (Calcium/calmodulin-dependent protein kinase type II subunit beta) activates [this gene product] [SIGNOR, Wang, iPTMnet; PMID 17502367]
CAMK2D (Calcium/calmodulin-dependent protein kinase type II subunit delta) activates [this gene product] [HPRD, PhosphoPoint, Wang; PMID 11972023]
CCNC+CDK8+MED12+MED13+MED13L complex activates [this gene product] [SIGNOR; PMID 29239838]
CHUK (Inhibitor of nuclear factor kappa-B kinase subunit alpha) activates [this gene product] [SIGNOR; PMID 27992555]
CXCR4 (C-X-C chemokine receptor type 4) activates [this gene product] [HPRD, Wang; PMID 10506573]
FYN (Tyrosine-protein kinase Fyn) acts on [this gene product] [HPRD, PhosphoPoint; PMID 9804857]
IFNGR1+IFNGR2 complex activates [this gene product] [SIGNOR; PMID 23898330]
IL10 (Interleukin-10) activates [this gene product] [REACH, Wang; PMID 25762897]
IL27 (Interleukin-27 subunit alpha) activates [this gene product] [Sparser, Wang; PMID 26168835]
IL6 (Interleukin-6) activates [this gene product] [Sparser, Wang; PMID 17997851]
IL6ST (Interleukin-6 receptor subunit beta) inhibits [this gene product] [NetPath, Wang; PMID 8662591]
MAPK9 (Mitogen-activated protein kinase 9) activates [this gene product] [SPIKE, iPTMnet; PMID 14963018]
PTPRG (Receptor-type tyrosine-protein phosphatase gamma) activates [this gene product] [SIGNOR; PMID 25624455]
SETD2 (Histone-lysine N-methyltransferase SETD2) activates [this gene product] [SIGNOR; PMID 28753426]
SOCS3 (Suppressor of cytokine signaling 3) inhibits [this gene product] [Reactome, Wang; PMID 12754505]
STAT6 (Signal transducer and activator of transcription 6) inhibits [this gene product] [SIGNOR; PMID 10982806]
SUMO1 (Small ubiquitin-related modifier 1) acts on [this gene product] [HPRD-phos, iPTMnet; PMID 12855578]
SYK (Tyrosine-protein kinase SYK) acts on [this gene product] [HPRD, PhosphoPoint, PhosphoSite; PMID 15467722]
TEK (Angiopoietin-1 receptor) activates [this gene product] [SIGNOR, Sparser; PMID 18401423]
TLR9 (Toll-like receptor 9) activates [this gene product] [REACH, Wang; PMID 25812014]
TNK2 (Activated CDC42 kinase 1) activates [this gene product] [REACH, SIGNOR, Sparser; PMID 28739485]
TRIM28 (Transcription intermediary factor 1-beta) activates (majority of sources) or inhibits [this gene product] [BioGRID, InnateDB, SPIKE; PMID 18381204]
Signalling regulators without a cited paper, each acts on [this gene product]: ACVR1, TGFBR1 [PhosphoPoint]; CSNK2A1 [HPRD, PhosphoSite, iPTMnet, phosphoELM]; IKBKB [PhosphoSite]
Signalling regulators without a cited paper, each activates [this gene product]: AR, GAB2, SOAT1 [Cui2007, Wang]; CALM1, CALM2, CALM3, CAMK2A, CSF3, CXCL12, DKK3, EBI3, EPOR, FGF1, FGF10, FGF11, FGF12, FGF13, FGF14, FGF16, FGF17, FGF18, FGF19, FGF2, FGF20, FGF21, FGF22, FGF23, FGF3, FGF4, FGF5, FGF6, FGF7, FGF8, FGF9, GH1, HLA-E, IFNA1, IFNL1, IGFBP3, IL10RA, IL12A, IL12B, IL12RB1, IL12RB2, IL2, IL22, IL22RA1, IL23A, IL23R, IL2RA, IRF6, LYN, MAPK12, MAPK13, MPL, PDGFB, PDGFD, PTGIR, SDC2, THPO [Wang]; JAK1+JAK2, JAK1+JAK2+TYK2, JAK1+JAK3 [KEGG-MEDICUS]; MAPK11 [Wang, iPTMnet]
Signalling regulators without a cited paper, each inhibits [this gene product]: CCND1, PIAS3, SPI1 [Wang]; CISH [KEGG, Wang]; GPSM3, SOCS4, SOCS7 [KEGG]; PTPRU [Cui2007, Wang]
[this gene product] ([this gene product]) induces transcription of [this gene product] [ENCODE-proximal, ExTRI, PAZAR, ReMap, TFactS, TRRD, DoRothEA confidence A; PMID 11390994, 12223098, 12388243, 16782051, 17558024, 20063384, 20110463, 20600850, 22482967, 22517765, 22693070, 22805310, 22808166, 23598529, 24478085, 8509377, 9858567, 17558387]
PIAS1 (E3 SUMO-protein ligase PIAS1) induces transcription of [this gene product] [TRRUST; PMID 17940994, 19136629]
ATF3 (Cyclic AMP-dependent transcription factor ATF-3) induces transcription of [this gene product] [ExTRI, GEREDB, NTNU.Curated; PMID 20600850]
BHLHE40 (Class E basic helix-loop-helix protein 40) represses transcription of [this gene product] [ExTRI, NTNU.Curated; PMID 16878149]
BRCA1 (Breast cancer type 1 susceptibility protein) induces transcription of [this gene product] [TRRUST; PMID 17374731]
CIITA (MHC class II transactivator) induces transcription of [this gene product] [TRRUST; PMID 12052885]
CREB5 (Cyclic AMP-responsive element-binding protein 5) represses transcription of [this gene product] [SIGNOR, TRRUST, DoRothEA confidence D; PMID 21132541]
DOT1L (Histone-lysine N-methyltransferase, H3 lysine-79 specific) induces transcription of [this gene product] [GOA; PMID 22002246]
E2F4 (Transcription factor E2F4) regulates transcription of [this gene product] [HTRIdb, PAZAR, ReMap, DoRothEA confidence B; PMID 17531812]
EGF (Pro-epidermal growth factor) regulates transcription of [this gene product] [TRRUST; PMID 11939722]
ETS1 (Protein C-ets-1) induces transcription of [this gene product] [ExTRI, NTNU.Curated, PAZAR, DoRothEA confidence D; PMID 15996661]
FOXP3 (Forkhead box protein P3) regulates transcription of [this gene product] [HTRIdb; PMID 20554955]
GTF3A (Transcription factor IIIA) induces transcription of [this gene product] [TRRUST, DoRothEA confidence D; PMID 12364590]
IKZF1 (DNA-binding protein Ikaros) represses transcription of [this gene product] [ExTRI, NTNU.Curated; PMID 19124715]
IRF1 (Interferon regulatory factor 1) induces transcription of [this gene product] [ARACNe-GTEx, HTRI, HTRIdb, KEGG, ReMap, DoRothEA confidence B; PMID 11909852]
IRF8 (Interferon regulatory factor 8) represses transcription of [this gene product] [ExTRI, NTNU.Curated; PMID 22805310]
IRF9 (Interferon regulatory factor 9) induces transcription of [this gene product] [NTNU.Curated; PMID 23598529]
MCM5 (DNA replication licensing factor MCM5) regulates transcription of [this gene product] [TRRUST; PMID 11248027]
NR3C1 (Glucocorticoid receptor) represses transcription of [this gene product] [TRRUST, DoRothEA confidence D; PMID 17016446]
RARA (Retinoic acid receptor alpha) represses transcription of [this gene product] [ExTRI, NTNU.Curated; PMID 21768647]
RELA (Transcription factor p65) induces transcription of [this gene product] [ReMap, TRRUST, DoRothEA confidence B; PMID 25040843]
REST (RE1-silencing transcription factor) represses transcription of [this gene product] [ExTRI, NTNU.Curated, Pavlidis2021, TRRUST, DoRothEA confidence D; PMID 23598529]
SNAI2 (Zinc finger protein SNAI2) induces transcription of [this gene product] [ExTRI, NTNU.Curated; PMID 21645238]
STAT2 (Signal transducer and activator of transcription 2) induces transcription of [this gene product] [ARACNe-GTEx, ENCODE-proximal, ReMap, TRRUST, DoRothEA confidence B; PMID 21498520]
STAT3 (Signal transducer and activator of transcription 3) induces transcription of [this gene product] [ARACNe-GTEx, DoRothEA-A, ExTRI, NTNU.Curated, SIGNOR, TRRUST, DoRothEA confidence A; PMID 22693070]
STAT6 (Signal transducer and activator of transcription 6) represses transcription of [this gene product] [TRRUST, DoRothEA confidence D; PMID 19440213]
TP53 (Cellular tumor antigen p53) induces transcription of [this gene product] [RegNetwork, TRED, TRRUST, DoRothEA confidence A; PMID 12364590]
TRIM24 (Transcription intermediary factor 1-alpha) represses transcription of [this gene product] [NTNU.Curated; PMID 21768647]
ZNF148 (Zinc finger protein 148) induces transcription of [this gene product] [ExTRI, GEREDB, NTNU.Curated; PMID 14654702]
Transcription factors without a cited paper, each regulates transcription of [this gene product]: ESR1, FOS [KEGG, PAZAR, DoRothEA confidence D]
hsa-miR-146;hsa-miR-146a targets the mRNA of [this gene product] [miRTarBase; PMID 23890093, 25889446]
hsa-let-7b-5p targets the mRNA of [this gene product] [miRTarBase; PMID 33005103]
hsa-let-7i* targets the mRNA of [this gene product] [miRTarBase; PMID 33239422]
hsa-miR-103-2*;hsa-miR-103a-2* targets the mRNA of [this gene product] [miRTarBase; PMID 32549769]
hsa-miR-1296-5p targets the mRNA of [this gene product] [miRTarBase; PMID 37187897]
hsa-miR-145 targets the mRNA of [this gene product] [miRTarBase; PMID 20098684]
hsa-miR-223-3p targets the mRNA of [this gene product] [miRTarBase; PMID 26025667]
hsa-miR-338 targets the mRNA of [this gene product] [miRTarBase; PMID 37479855]
hsa-miR-423 targets the mRNA of [this gene product] [miRTarBase; PMID 33239422]
hsa-miR-455-3p targets the mRNA of [this gene product] [miRTarBase; PMID 33505218]
Methylation at Arg31 by PRMT1 [HPRD; PMID 11257227, 12171910]
Methylation at Lys525 by SETD2 [SIGNOR; PMID 28753426]
Dephosphorylation at Tyr701 by PTPN2 [DEPOD, SIGNOR; PMID 12138178, 12171910, 12923054]; PTPN11 [DEPOD, HPRD, SIGNOR; PMID 12270932, 18832710]; PTPRG [SIGNOR; PMID 25624455]
Phosphorylation at Tyr701 by JAK1 [HPRD, KEA, Li2012, PhosphoSite, REACH, RLIMS-P, SIGNOR, Sparser, dbPTM, phosphoELM; PMID 10918587, 10982844, 11294897, 11839738, 12637327, 12817007, 15322115, 7543024, 7657660, 7690989, 10748192, 11152457, 11438544, 7592750, 9355737, 11823427, 18989459, 19787091, 20006573, 20035788, 20087684, 21429244, 23257612, 25172371, 25386349, 30373602, 31876380, 32123171, 7504784, 19088846, 19534553, 14978237]; JAK2 [HPRD, KEA, PhosphoSite, REACH, RLIMS-P, SIGNOR, Sparser, phosphoELM; PMID 10918587, 11152457, 11294897, 11839738, 12637327, 12817007, 15322115, 7543024, 7657660, 7690989, 10748192, 10982844, 11438544, 7592750, 9355737, 19508864, 19787091, 21207025, 25535282, 25950470, 30373602, 31506076, 33731692, 14978237]; TYK2 [HPRD, KEA, PhosphoSite, REACH, SIGNOR, Sparser, phosphoELM; PMID 10918587, 11294897, 11839738, 12637327, 12817007, 15322115, 7543024, 7657660, 7690989, 10748192, 10982844, 11152457, 11438544, 7592750, 9355737, 23257612, 25172371, 31876380, 32694928]; FGFR3 [HPRD, KEA, PhosphoSite, REACH, RLIMS-P, SIGNOR, phosphoELM; PMID 10918587, 11294897, 11839738, 12637327, 12817007, 15322115, 7543024, 7657660, 7690989, 10748192, 10982844, 11152457, 11438544, 7592750, 9355737, 19088846, 29030113]; SRC [HPRD, KEA, Li2012, PhosphoSite, SIGNOR, phosphoELM; PMID 10748192, 10918587, 10982844, 11152457, 11294897, 11438544, 11839738, 12637327, 12817007, 15322115, 7543024, 7592750, 7657660, 7690989, 9355737, 14978237]; KIT [HPRD, KEA, PhosphoSite, SIGNOR, phosphoELM; PMID 9355737, 10748192, 10918587, 10982844, 11152457, 11294897, 11438544, 11839738, 12637327, 12817007, 15322115, 7543024, 7592750, 7657660, 7690989, 21135090]; EGFR [HPRD, KEA, Li2012, PhosphoSite, REACH, RLIMS-P, Sparser, phosphoELM; PMID 10918587, 11294897, 11839738, 12637327, 12817007, 15322115, 7543024, 7657660, 7690989, 10748192, 10982844, 11152457, 11438544, 7592750, 9355737, 15284024]; FGFR4 [HPRD, KEA, PhosphoSite, SIGNOR, phosphoELM; PMID 10918587, 11294897, 11839738, 12637327, 12817007, 15322115, 7543024, 7657660, 7690989, 10748192, 10982844, 11152457, 11438544, 7592750, 9355737]; LCK [HPRD, KEA, PhosphoSite, phosphoELM; PMID 10918587, 11294897, 11839738, 12637327, 12817007, 15322115, 7543024, 7657660, 7690989, 10748192, 10982844, 11152457, 11438544, 7592750, 9355737]; PTPN11 [Reactome, SIGNOR; PMID 10022928, 12270932, 8524272]; PTPN2 [NCI-PID, Reactome, SIGNOR; PMID 12138178, 16431927, 19171783]; RET [Li2012, REACH, SIGNOR; PMID 15297606, 27994058]; PTPRG [SIGNOR; PMID 25624455]; MAPK8 [SIGNOR; PMID 24913968]; TEK [SIGNOR, Sparser; PMID 18401423]; TNK2 [REACH, SIGNOR, Sparser; PMID 28739485]; ABL1 [REACH, SIGNOR; PMID 33644712]; SYK [PhosphoSite]; JAK3 [HPRD, PhosphoSite, phosphoELM]
Sumoylation at Lys703 by SUMO1 [HPRD; PMID 12855578]
Dephosphorylation at Ser727 by PTPN11 [DEPOD, SIGNOR; PMID 12270932, 18832710]
Phosphorylation at Ser727 by PRKCD [BEL-Large-Corpus, HPRD, KEA, NCI-PID, PhosphoSite, REACH, Reactome, SIGNOR, Sparser, phosphoELM; PMID 11839738, 11972023, 12637327, 14963018, 15322115, 18452278, 18669648, 18691976, 20058876, 20068231, 7543024, 7690989, 9355737, 95354205, 12817007, 17502367, 18035482, 20159032, 23562842, 24838400]; MED13 [PhosphoSite, REACH, RLIMS-P, SIGNOR, Sparser; PMID 23352233, 24069555, 24088064, 24139904, 26182352, 28139375, 28448849, 28805801, 29239838, 31248103, 31495563, 31552016, 31717492, 34155388]; MED13L [PhosphoSite, REACH, RLIMS-P, SIGNOR, Sparser; PMID 23352233, 24069555, 24088064, 24139904, 26182352, 28139375, 28448849, 28805801, 29239838, 31248103, 31495563, 31552016, 31717492, 34155388]; MED12 [PhosphoSite, REACH, RLIMS-P, SIGNOR, Sparser; PMID 23352233, 24069555, 24088064, 24139904, 26182352, 28139375, 28448849, 28805801, 29239838, 31248103, 31495563, 31552016, 31717492, 34155388]; CCNC [PhosphoSite, REACH, RLIMS-P, SIGNOR, Sparser; PMID 23352233, 24069555, 24088064, 24139904, 26182352, 28139375, 28448849, 28805801, 29239838, 31248103, 31495563, 31552016, 31717492, 34155388]; CDK8 [PhosphoSite, REACH, RLIMS-P, SIGNOR, Sparser; PMID 23352233, 24069555, 24088064, 24139904, 26182352, 28139375, 28448849, 28805801, 29239838, 31248103, 31495563, 31552016, 31717492, 34155388]; CAMK2G [HPRD, KEA, PhosphoSite, SIGNOR, phosphoELM; PMID 11839738, 11972023, 12637327, 14963018, 15322115, 18452278, 18669648, 18691976, 20058876, 20068231, 7543024, 7690989, 9355737, 95354205]; RPS6KA5 [HPRD, KEA, PhosphoSite, REACH, phosphoELM; PMID 11839738, 11972023, 12637327, 14963018, 15322115, 18452278, 18669648, 18691976, 20058876, 20068231, 7543024, 7690989, 9355737, 95354205]; MAPK14 [HPRD, NCI-PID, PhosphoSite, RLIMS-P, SIGNOR, dbPTM, phosphoELM; PMID 10201984, 17502367, 25950470, 15322115, 17897103, 18669648, 18691976, 19690332, 7543024]; MAPK3 [HPRD, PhosphoSite, REACH, Sparser, phosphoELM; PMID 10645003, 14963018]; PTPN11 [SIGNOR; PMID 12270932]; RET [REACH, SIGNOR; PMID 27994058]; IKBKE [SIGNOR; PMID 17502367]; CAMK2B [SIGNOR; PMID 17502367]; CSNK2A1 [HPRD, PhosphoSite, phosphoELM]
Phosphorylation at Thr749 by IKBKB [PhosphoSite]
Binding partners, no direction known: ACTN4 [SPIKE; PMID 20936779]; BRCA1 [HINT, HPRD, Lit-BM-17, SPIKE; PMID 10792030, 17374731, 16713569]; DCTN1 [SPIKE; PMID 20936779]; DDB1 [InnateDB, Lit-BM-17; PMID 21988832]; EIF1AD [HPRD, IntAct, SPIKE; PMID 16189514, 25416956]; EP300 [BioGRID, HPRD, InnateDB, Wang; PMID 34112215, 15824515, 8986769, 9843502, 18566411]; FANCC [BioGRID, HINT, HPRD, InnateDB, Lit-BM-17; PMID 11520787, 10848598, 14499622]; FOS [HPRD, InnateDB, Lit-BM-17; PMID 12788789, 25241761]; GFAP [SPIKE; PMID 20936779]; GPSM3 [KEGG]; HSF1 [HPRD, SPIKE; PMID 9880553, 16189514]; HSP90AB1 [SPIKE; PMID 20936779]; IGFALS [KEGG]; INS [KEGG]; KPNA1 [HINT, HPRD, InnateDB, IntAct, SPIKE; PMID 10964507, 12048190, 16298512, 17596301, 26966684, 12740372, 16713569]; KPNA6 [HINT, HPRD, InnateDB; PMID 16298512, 26966684]; LHCGR [KEGG]; LMO2 [HPRD, SPIKE; PMID 16189514]; MCM3 [HPRD, SPIKE; PMID 9843502, 16189514]; MCM5 [HINT, HPRD, SPIKE; PMID 11248027, 9843502, 16189514]; MDK [HPRD, SPIKE; PMID 9452495, 16713569]; PLEC [Cui2007, Wang]; PLSCR1 [Cui2007, Wang]; PRLR [KEGG]; RACK1 [HPRD, SPIKE; PMID 11301323, 16189514]; RPAIN [KEGG]; RXRA [InnateDB, Lit-BM-17; PMID 21988832]; SHANK1 [SPIKE; PMID 20936779]; SPTAN1 [HINT, SPIKE; PMID 26966684, 20936779]; SPTBN1 [SPIKE; PMID 20936779]
Binding partners, no direction known: STAT4 [BioGRID, HINT; PMID 21826217, 33961781]; STAT5A [CancerCellMap, Cui2007, HPRD, InnateDB, NetPath, SPIKE, Wang; PMID 10358045]; STAT5B [CancerCellMap, Cui2007, HPRD, InnateDB, NetPath, SPIKE, Wang; PMID 10358045]; TNFRSF1A [CancerCellMap, HPRD, SPIKE, Wang; PMID 10848577, 12748169, 16189514]; TNFRSF1B [CancerCellMap, HPRD, NetPath, SPIKE, Wang; PMID 10848577]; TRADD [CancerCellMap, HPRD, NetPath, SPIKE, Wang; PMID 10848577]; UBE2I [HPRD, InnateDB, SPIKE; PMID 12356736, 12764129, 16713569]

Intercellular roles and location: intracellular
SIGNOR pathways: EBV infection; P38 Signaling; SARS-CoV CYTOKINE STORM
NetPath pathways: Advanced glycation end-products (AGE/RAGE); B cell receptor (BCR); Brain-derived neurotrophic factor (BDNF); Epidermal growth factor receptor (EGFR); Fibroblast growth factor-1 (FGF1); Interleukin-11 (IL-11); Interleukin-2 (IL-2); Interleukin-3 (IL-3); Interleukin-4 (IL-4); Interleukin-5 (IL-5); Interleukin-6 (IL-6); Interleukin-7 (IL-7); Interleukin-9 (IL-9); Kit Receptor; Leptin; Oncostatin-M (OSM); Prolactin; Receptor activator of nuclear factor kappa-B ligand (RANKL); T Cell Receptor (TCR); TNF-related weak inducer of apoptosis (TWEAK); Thymic stromal lymphopoietin (TSLP); Thyroid-stimulating hormone (TSH); Tumor necrosis factor (TNF) alpha
SignaLink pathways: JAK/STAT; Nuclear hormone receptor; Receptor tyrosine kinase; T-cell receptor

Target: STAT1
Identifier: P42224
Protein name: Signal transducer and activator of transcription 1-alpha/beta